Regulated operon: yycN
Organism: Bacillus subtilis 168
Source: DBTBS 4.1

Genes
Genes Synonyms Direction Genome position Function COG ID
yycN
- 4139679..4140149 COG0456R

Operon evidence: Northern blotting
Reference: BSORF

Promoters

No Data

Terminator

Terminator sequence Absolute position Position from stop codon Free energy [kcal/mol] Downstream of
AAAAGGGCCTGATAAAGGCCTTTTTCTGTAAACGA
     >>>>>     <<<<<
4139657..4139671
8..22
-10.1
yycN
